EC 4.1.1.50: adenosylmethionine decarboxylase

Reaction catalysed:
- S-adenosyl-L-methionine + H(+) = S-adenosyl 3-(methylsulfanyl)propylamine + CO2
Other names: S-adenosyl-L-methionine carboxy-lyase; S-adenosyl-L-methionine decarboxylase
Class: Lyases (EC 4.-.-.-) > Carbon-carbon lyases (EC 4.1.-.-) > Carboxy-lyases (EC 4.1.1.-)
Rhea reactions: S-adenosyl-L-methionine + H(+) = S-adenosyl 3-(methylsulfanyl)propylamine + CO2 (RHEA:15981)
Cofactors recorded on its proteins: pyruvate (261)
Pathways recorded on its proteins:
- Amine and polyamine biosynthesis; S-adenosylmethioninamine biosynthesis; S-adenosylmethioninamine from S-adenosyl-L-methionine (261)

Swiss-Prot proteins (261 in 244 organisms):
- Acanthamoeba castellanii (Amoeba): P34039
- Acetivibrio thermocellus (strain ATCC 27405 / DSM 1237 / JCM 9322 / NBRC 103400 / NCIMB 10682 / NRRL B-4536 / VPI 7372) (Clostridium thermocellum): speH (A3DDC1)
- Acidithiobacillus ferrooxidans (strain ATCC 23270 / DSM 14882 / CIP 104768 / NCIMB 8455) (Ferrobacillus ferrooxidans (strain ATCC 23270)): speH (B7J3Q3)
- Acidithiobacillus ferrooxidans (strain ATCC 53993 / BNL-5-31) (Leptospirillum ferrooxidans (ATCC 53993)): speH (B5EL74)
- Aeropyrum pernix (strain ATCC 700893 / DSM 11879 / JCM 9820 / NBRC 100138 / K1): speH (Q9YED6)
- Alcanivorax borkumensis (strain ATCC 700651 / DSM 11573 / NCIMB 13689 / SK2): speD (Q0VMX9)
- Alkalilimnicola ehrlichii (strain ATCC BAA-1101 / DSM 17681 / MLHE-1): speD (Q0A6F1)
- Alkaliphilus metalliredigens (strain QYMF): speD (A6TS03)
- Alkaliphilus oremlandii (strain OhILAs) (Clostridium oremlandii (strain OhILAs)): speD (A8MLM7)
- Anoxybacillus flavithermus (strain DSM 21510 / WK1): speH (B7GGU7)
- Aquifex aeolicus (strain VF5): speH (O66615)
- Arabidopsis thaliana (Mouse-ear cress): SAMDC1 (Q96286), SAMDC2 (Q9S7T9), SAMDC3 (Q9LSU6), SAMDC4 (Q3E9D5)
- Archaeoglobus fulgidus (strain ATCC 49558 / DSM 4304 / JCM 9628 / NBRC 100126 / VC-16): speH (O28663)
- Azotobacter vinelandii (strain DJ / ATCC BAA-1303): speD (C1DHY4)
- Bacillus anthracis: speH1 (Q81L09), speH2 (Q81X04)
- Bacillus cereus (strain ATCC 10987 / NRS 248): speH (Q72ZF6)
- Bacillus cereus (strain ATCC 14579 / DSM 31 / CCUG 7414 / JCM 2152 / NBRC 15305 / NCIMB 9373 / NCTC 2599 / NRRL B-3711): speH1 (Q817G9), speH2 (Q815E7)
- Bacillus cereus (strain ZK / E33L): speH1 (Q633L5), speH2 (Q631E1)
- Bacillus cytotoxicus (strain DSM 22905 / CIP 110041 / 391-98 / NVH 391-98): speH (A7GTM8)
- Bacillus licheniformis (strain ATCC 14580 / DSM 13 / JCM 2505 / CCUG 7422 / NBRC 12200 / NCIMB 9375 / NCTC 10341 / NRRL NRS-1264 / Gibson 46): speH (Q65G98)
- Bacillus mycoides (strain KBAB4) (Bacillus weihenstephanensis): speH (A9VJP4)
- Bacillus subtilis (strain 168): speH (O34426)
- Bacillus velezensis (strain DSM 23117 / BGSC 10A6 / LMG 26770 / FZB42) (Bacillus amyloliquefaciens subsp. plantarum): speH (A7Z7I7)
- Bos taurus (Bovine): AMD1 (P50243)
- Brassica juncea (Indian mustard) (Sinapis juncea): SAMDC1 (Q42613), SAMDC2 (O49972), SAMDC3 (Q9SDM8)
- Brevibacillus brevis (strain 47 / JCM 6285 / NBRC 100599): speD (C0Z4Q5), speH (C0ZGF5)
- Buchnera aphidicola subsp. Acyrthosiphon pisum (strain 5A): speD (B8D907)
- Buchnera aphidicola subsp. Acyrthosiphon pisum (strain APS) (Acyrthosiphon pisum symbiotic bacterium): speD (P57304)
- Buchnera aphidicola subsp. Acyrthosiphon pisum (strain Tuc7): speD (B8D7B2)
- Buchnera aphidicola subsp. Schizaphis graminum (strain Sg): speD (Q8K9T6)
- Caenorhabditis elegans: smd-1 (O02655)
- Caldanaerobacter subterraneus subsp. tengcongensis (strain DSM 15242 / JCM 11007 / NBRC 100824 / MB4) (Thermoanaerobacter tengcongensis): speH (Q8RA74)
- Caldicellulosiruptor bescii (strain ATCC BAA-1888 / DSM 6725 / KCTC 15123 / Z-1320) (Anaerocellum thermophilum): speH (B9MLX4)
- Caldicellulosiruptor saccharolyticus (strain ATCC 43494 / DSM 8903 / Tp8T 6331): speH (A4XJ25)
- Carboxydothermus hydrogenoformans (strain ATCC BAA-161 / DSM 6008 / Z-2901): speH (Q3AB53)
- Catharanthus roseus (Madagascar periwinkle) (Vinca rosea): SAMDC (Q42679)
- Chromohalobacter israelensis (strain ATCC BAA-138 / DSM 3043 / CIP 106854 / NCIMB 13768 / 1H11) (Chromohalobacter salexigens): speD (Q1QZ38)
- Citrobacter koseri (strain ATCC BAA-895 / CDC 4225-83 / SGSC4696): speD (A8ALG9)
- Clostridium acetobutylicum (strain ATCC 824 / DSM 792 / JCM 1419 / IAM 19013 / LMG 5710 / NBRC 13948 / NRRL B-527 / VKM B-1787 / 2291 / W): speD (Q97FX4)
- Clostridium beijerinckii (strain ATCC 51743 / NCIMB 8052) (Clostridium acetobutylicum): speD (A6M1P1)
- Clostridium botulinum (strain 657 / Type Ba4): speH (C3KUX9)
- Clostridium botulinum (strain ATCC 19397 / Type A): speH (A7FYV9)
- Clostridium botulinum (strain Alaska E43 / Type E3): speD (B2V2S2)
- Clostridium botulinum (strain Eklund 17B / Type B): speD (B2TML8)
- Clostridium botulinum (strain Hall / ATCC 3502 / NCTC 13319 / Type A): speH (A5I788)
- Clostridium botulinum (strain Kyoto / Type A2): speH (C1FM32)
- Clostridium botulinum (strain Langeland / NCTC 10281 / Type F): speH (A7GIV2)
- Clostridium botulinum (strain Loch Maree / Type A3): speH (B1L242)
- Clostridium botulinum (strain Okra / Type B1): speH (B1IFK1)
- Clostridium kluyveri (strain ATCC 8527 / DSM 555 / NBRC 12016 / NCIMB 10680 / K1): speH (A5N8H9)
- Clostridium kluyveri (strain NBRC 12016): speH (B9E1Y4)
- Clostridium perfringens (strain 13 / Type A): speD (Q8XMZ0)
- Clostridium perfringens (strain ATCC 13124 / DSM 756 / JCM 1290 / NCIMB 6125 / NCTC 8237 / Type A): speD (Q0TTQ9)
- Clostridium perfringens (strain SM101 / Type A): speD (Q0SVK9)
- Clostridium tetani (strain Massachusetts / E88): speH (Q895G3)
- Cronobacter sakazakii (strain ATCC BAA-894) (Enterobacter sakazakii): speD (A7MGP2)
- Datura stramonium (Jimsonweed) (Common thornapple): SAMDC (Q96555)
- Daucus carota (Wild carrot): SAMDC (Q9AXE3)
- Desulfitobacterium hafniense (strain DSM 10664 / DCB-2): speD (B8G177)
- Desulfitobacterium hafniense (strain Y51): speD (Q24PX9)
- Dianthus caryophyllus (Carnation) (Clove pink): SAMDC1 (Q39676), SAMDC2 (Q39677)
- Dictyostelium discoideum (Social amoeba): amd1 (Q8T1E3)
- Drosophila melanogaster (Fruit fly): SamDC (P91931)
- Enterobacter sp. (strain 638): speD (A4W6M5)
- Erwinia tasmaniensis (strain DSM 17950 / CFBP 7177 / CIP 109463 / NCPPB 4357 / Et1/99): speD (B2VD29)
- Escherichia coli (strain 55989 / EAEC): speD (B7LFY7)
- Escherichia coli (strain ATCC 8739 / DSM 1576 / NBRC 3972 / NCIMB 8545 / WDCM 00012 / Crooks): speD (B1IQM0)
- Escherichia coli (strain K12 / DH10B): speD (B1XC95)
- Escherichia coli (strain K12 / MC4100 / BW2952): speD (C4ZRL3)
- Escherichia coli (strain K12): speD (P0A7F6)
- Escherichia coli (strain SMS-3-5 / SECEC): speD (B1LGS1)
- Escherichia coli (strain UTI89 / UPEC): speD (Q1RG71)
- Escherichia coli O127:H6 (strain E2348/69 / EPEC): speD (B7UIG8)
- Escherichia coli O139:H28 (strain E24377A / ETEC): speD (A7ZHK9)
- Escherichia coli O157:H7: speD (P0A7F7)
- Escherichia coli O157:H7 (strain EC4115 / EHEC): speD (B5YZF5)
- Escherichia coli O17:K52:H18 (strain UMN026 / ExPEC): speD (B7N7Z0)
- Escherichia coli O45:K1 (strain S88 / ExPEC): speD (B7MBA3)
- Escherichia coli O6:H1 (strain CFT073 / ATCC 700928 / UPEC): speD (Q8FL39)
- Escherichia coli O6:K15:H31 (strain 536 / UPEC): speD (Q0TLL4)
- Escherichia coli O7:K1 (strain IAI39 / ExPEC): speD (B7NI80)
- Escherichia coli O8 (strain IAI1): speD (B7M161)
- Escherichia coli O81 (strain ED1a): speD (B7MNY2)
- Escherichia coli O9:H4 (strain HS): speD (A7ZW69)
- Escherichia fergusonii (strain ATCC 35469 / DSM 13698 / CCUG 18766 / IAM 14443 / JCM 21226 / LMG 7866 / NBRC 102419 / NCTC 12128 / CDC 0568-73): speD (B7LVY2)
- Exiguobacterium artemiae (strain DSM 17290 / CCUG 55495 / CIP 109462 / JCM 13490 / 255-15) (Exiguobacterium sibiricum): speH (B1YK97)
- Exiguobacterium sp. (strain ATCC BAA-1283 / AT1b): speH (C4L466)
- Fervidobacterium nodosum (strain ATCC 35602 / DSM 5306 / Rt17-B1): speH (A7HMP1)
- Geobacillus kaustophilus (strain HTA426): speD (Q5L051), speH (Q5KWC6)
- Geobacillus sp. (strain WCH70): speH (C5D646)
- Geobacillus thermodenitrificans (strain NG80-2): speD (A4IMR9)
- Hahella chejuensis (strain KCTC 2396): speD (Q2S990)
- Halalkalibacterium halodurans (strain ATCC BAA-125 / DSM 18197 / FERM 7344 / JCM 9153 / C-125) (Bacillus halodurans): speH1 (Q9KDW4), speH2 (Q9K859)
- Halorhodospira halophila (strain DSM 244 / SL1) (Ectothiorhodospira halophila (strain DSM 244 / SL1)): speD (A1WYT0)
- Hamiltonella defensa subsp. Acyrthosiphon pisum (strain 5AT): speD (C4K3X2)
- Helianthus annuus (Common sunflower): SAMDC (O65354)
- Heliobacterium modesticaldum (strain ATCC 51547 / Ice1): speD (B0TI92)
- Homo sapiens (Human): AMD1 (P17707)
- Hordeum chilense (Barley) (Critesion chilense): SAMDC (Q42829)
- Hydrogenobaculum sp. (strain Y04AAS1): speH (B4U6K3)
- Ipomoea batatas (Sweet potato) (Convolvulus batatas): SAMDC (Q9M6K1)
- Ipomoea nil (Japanese morning glory) (Pharbitis nil): SAMDC (Q96471)
- Klebsiella pneumoniae subsp. pneumoniae (strain ATCC 700721 / MGH 78578): speD (A6T4R5)
- Klebsiella variicola (strain 342) (Klebsiella pneumoniae): speD (B5Y1R2)
- Leishmania donovani: Q25264
- Leishmania infantum: Q9NGA0
- Leptospira borgpetersenii serovar Hardjo-bovis (strain JB197): speH (Q04NB1)
- Leptospira borgpetersenii serovar Hardjo-bovis (strain L550): speH (Q04WJ1)
- Leptospira interrogans serogroup Icterohaemorrhagiae serovar Lai (strain 56601): speH (P0C0A0)
- Leptospira interrogans serogroup Icterohaemorrhagiae serovar copenhageni (strain Fiocruz L1-130): speH (Q75FF4)
- Marinobacter nauticus (strain ATCC 700491 / DSM 11845 / VT8) (Marinobacter aquaeolei): speD (A1U6K2)
- Mesocricetus auratus (Golden hamster): AMD1 (P28918)
- Methanocaldococcus jannaschii (strain ATCC 43067 / DSM 2661 / JAL-1 / JCM 10045 / NBRC 100440) (Methanococcus jannaschii): speH (Q57763)
- Methanococcus aeolicus (strain ATCC BAA-1280 / DSM 17508 / OCM 812 / Nankai-3): speH (A6UUL6)
- Methanococcus maripaludis (strain C5 / ATCC BAA-1333): speH (A4G0Y9)
- Methanococcus maripaludis (strain C6 / ATCC BAA-1332): speH (A9A978)
- Methanococcus maripaludis (strain C7 / ATCC BAA-1331): speH (A6VHH1)
- Methanococcus maripaludis (strain DSM 14266 / JCM 13030 / NBRC 101832 / S2 / LL): speH (Q6LWX1)
- Methanococcus vannielii (strain ATCC 35089 / DSM 1224 / JCM 13029 / OCM 148 / SB): speH (A6UQM8)
- Methylococcus capsulatus (strain ATCC 33009 / NCIMB 11132 / Bath): speD (Q607L0)
- Moorella thermoacetica (strain ATCC 39073 / JCM 9320): speH (Q2RIZ3)
- Mus musculus (Mouse): Amd1 (P0DMN7), Amd2 (D3Z6H8)
- Mus spretus (Western Mediterranean mouse) (Mus musculus spretus): Amd2 (P82185)
- Nicotiana sylvestris (Wood tobacco) (South American tobacco): SAMDC1 (O80402)
- Nicotiana tabacum (Common tobacco): SAMDC (O04009)
- Nitratiruptor sp. (strain SB155-2): speH (A6Q574)
- Nitrosococcus oceani (strain ATCC 19707 / BCRC 17464 / JCM 30415 / NCIMB 11848 / C-107): speD (Q3JCI4)
- Oceanobacillus iheyensis (strain DSM 14371 / CIP 107618 / JCM 11309 / KCTC 3954 / HTE831): speH (Q8CV19)
- Onchocerca volvulus: smd-1 (Q27883)
- Oryza sativa subsp. indica (Rice): SAMDC (A2XV58)
- Oryza sativa subsp. japonica (Rice): SAMDC (Q0JC10)
- Parasynechococcus marenigrum (strain WH8102): speH (Q7U4L7)
- Pectobacterium atrosepticum (strain SCRI 1043 / ATCC BAA-672) (Erwinia carotovora subsp. atroseptica): speD (Q6D1W3)
- Pectobacterium carotovorum subsp. carotovorum (strain PC1): speD (C6DC59)
- Pelotomaculum thermopropionicum (strain DSM 13744 / JCM 10971 / SI): speH (A5D2A7)
- Persephonella marina (strain DSM 14350 / EX-H1): speH (C0QRY8)
- Photorhabdus laumondii subsp. laumondii (strain DSM 15139 / CIP 105565 / TT01) (Photorhabdus luminescens subsp. laumondii): speD (Q7N893)
- Picrophilus torridus (strain ATCC 700027 / DSM 9790 / JCM 10055 / NBRC 100828 / KAW 2/3): speH (Q6KZI1)
- Pisum sativum (Garden pea) (Lathyrus oleraceus): SAMDC (Q43820)
- Prochlorococcus marinus (strain MIT 9211): speH (A9BCR1)
- Prochlorococcus marinus (strain MIT 9313): speH (Q7V558)
- Prochlorococcus marinus (strain SARG / CCMP1375 / SS120): speH (Q7V9U7)
- Pseudoalteromonas translucida (strain TAC 125): speD (Q3IFT4)
- Pseudomonas aeruginosa (strain ATCC 15692 / DSM 22644 / CIP 104116 / JCM 14847 / LMG 12228 / 1C / PRS 101 / PAO1): speD (Q9I5R7), speH (Q9HV35)
- Pseudomonas aeruginosa (strain LESB58): speD (B7V612), speH (B7V1I5)
- Pseudomonas aeruginosa (strain UCBPP-PA14): speD (Q02TB2), speH (Q02FP9)
- Pseudomonas fluorescens (strain Pf0-1): speD (Q3K5V8)
- Pseudomonas paraeruginosa (strain DSM 24068 / PA7) (Pseudomonas aeruginosa (strain PA7)): speD (A6UZF5), speH (A6VCN1)
- Pseudomonas savastanoi pv. phaseolicola (strain 1448A / Race 6) (Pseudomonas syringae pv. phaseolicola (strain 1448A / Race 6)): speD (Q48NP3)
- Pseudomonas syringae pv. syringae (strain B728a): speD (Q4ZML7)
- Pseudomonas syringae pv. tomato (strain ATCC BAA-871 / DC3000): speD (Q889Z9)
- Pyrobaculum aerophilum (strain ATCC 51768 / DSM 7523 / JCM 9630 / CIP 104966 / NBRC 100827 / IM2): speH (Q8ZX33)
- Pyrobaculum arsenaticum (strain DSM 13514 / JCM 11321 / PZ6): speH (A4WIJ1)
- Pyrobaculum islandicum (strain DSM 4184 / JCM 9189 / GEO3): speH (A1RUV2)
- Pyrobaculum neutrophilum (strain DSM 2338 / JCM 9278 / NBRC 100436 / V24Sta) (Thermoproteus neutrophilus): speH (B1YCN7)
- Pyrococcus abyssi (strain GE5 / Orsay): speH (Q9UXT3)
- Pyrococcus furiosus (strain ATCC 43587 / DSM 3638 / JCM 8422 / Vc1): speH (Q8TZQ6)
- Pyrococcus horikoshii (strain ATCC 700860 / DSM 12428 / JCM 9974 / NBRC 100139 / OT-3): speH (O57711)
- Rattus norvegicus (Rat): Amd1 (P17708)
- Saccharolobus islandicus (strain L.S.2.15 / Lassen #1) (Sulfolobus islandicus): speH (C3MQJ5)
- Saccharolobus islandicus (strain M.14.25 / Kamchatka #1) (Sulfolobus islandicus): speH (C3MW73)
- Saccharolobus islandicus (strain M.16.27) (Sulfolobus islandicus): speH (C3N6B5)
- Saccharolobus islandicus (strain M.16.4 / Kamchatka #3) (Sulfolobus islandicus): speH (C4KHT0)
- Saccharolobus islandicus (strain Y.G.57.14 / Yellowstone #1) (Sulfolobus islandicus): speH (C3NES3)
- Saccharolobus islandicus (strain Y.N.15.51 / Yellowstone #2) (Sulfolobus islandicus): speH (C3NGX1)
- Saccharolobus solfataricus (strain ATCC 35092 / DSM 1617 / JCM 11322 / P2) (Sulfolobus solfataricus): speH (Q9UWY8)
- Saccharomyces cerevisiae (strain ATCC 204508 / S288c) (Baker's yeast): SPE2 (P21182)
- Salmonella agona (strain SL483): speD (B5F814)
- Salmonella arizonae (strain ATCC BAA-731 / CDC346-86 / RSK2980): speD (A9MPN4)
- Salmonella choleraesuis (strain SC-B67): speD (Q57T90)
- Salmonella dublin (strain CT_02021853): speD (B5FIB3)
- Salmonella enteritidis PT4 (strain P125109): speD (B5R2R4)
- Salmonella gallinarum (strain 287/91 / NCTC 13346): speD (B5RHA4)
- Salmonella heidelberg (strain SL476): speD (B4TJD1)
- Salmonella newport (strain SL254): speD (B4SU90)
- Salmonella paratyphi A (strain AKU_12601): speD (B5BL96)
- Salmonella paratyphi A (strain ATCC 9150 / SARB42): speD (Q5PDA1)
- Salmonella paratyphi B (strain ATCC BAA-1250 / SPB7): speD (A9MZR1)
- Salmonella paratyphi C (strain RKS4594): speD (C0Q5M6)
- Salmonella schwarzengrund (strain CVM19633): speD (B4TXL6)
- Salmonella typhi: speD (Q8Z9E3)
- Salmonella typhimurium (strain LT2 / SGSC1412 / ATCC 700720): speD (Q8ZRS4)
- Schizosaccharomyces pombe (strain 972 / ATCC 24843) (Fission yeast): spe2 (Q9P7E3)
- Serratia proteamaculans (strain 568): speD (A8GJ07)
- Shigella boydii serotype 18 (strain CDC 3083-94 / BS512): speD (B2U2W9)
- Shigella boydii serotype 4 (strain Sb227): speD (Q326B6)
- Shigella dysenteriae serotype 1 (strain Sd197): speD (Q32K91)
- Shigella flexneri: speD (P0A7F8)
- Shigella flexneri serotype 5b (strain 8401): speD (Q0T880)
- Shigella sonnei (strain Ss046): speD (Q3Z5P0)
- Shouchella clausii (strain KSM-K16) (Alkalihalobacillus clausii): speH (Q5WEH1)
- Sodalis glossinidius (strain morsitans): speD (Q2NVS2)
- Solanum chilense (Tomato) (Lycopersicon chilense): SAMDC (Q38IY3)
- Solanum tuberosum (Potato): SAMDC (Q04694)
- Spinacia oleracea (Spinach): SAMDC (P46255)
- Stenotrophomonas maltophilia (strain K279a): speD (B2FKK7)
- Stenotrophomonas maltophilia (strain R551-3): speD (B4SLE4)
- Sulfolobus acidocaldarius (strain ATCC 33909 / DSM 639 / JCM 8929 / NBRC 15157 / NCIMB 11770): speH (Q4J8J9)
- Sulfurihydrogenibium sp. (strain YO3AOP1): speH (B2V7P6)
- Sulfurisphaera tokodaii (strain DSM 16993 / JCM 10545 / NBRC 100140 / 7) (Sulfolobus tokodaii): speH (Q971A0)
- Symbiobacterium thermophilum (strain DSM 24528 / JCM 14929 / IAM 14863 / T): speH (Q67SD7)
- Synechococcus sp. (strain WH7803): speH (A5GIW2)
- Syntrophomonas wolfei subsp. wolfei (strain DSM 2245B / Goettingen): speH (Q0AZ53)
- Thermoanaerobacter pseudethanolicus (strain ATCC 33223 / 39E) (Clostridium thermohydrosulfuricum): speH (B0K9L2)
- Thermoanaerobacter sp. (strain X514): speH (B0K199)
- Thermococcus gammatolerans (strain DSM 15229 / JCM 11827 / EJ3): speH (C5A3H2)
- Thermococcus kodakarensis (strain ATCC BAA-918 / JCM 12380 / KOD1) (Pyrococcus kodakaraensis (strain KOD1)): speH (Q5JDS7)
- Thermococcus onnurineus (strain NA1): speH (B6YV04)
- Thermodesulfovibrio yellowstonii (strain ATCC 51303 / DSM 11347 / YP87): speH (B5YI28)
- Thermomicrobium roseum (strain ATCC 27502 / DSM 5159 / P-2): speH (B9KXN0)
- Thermoplasma acidophilum (strain ATCC 25905 / DSM 1728 / JCM 9062 / NBRC 15155 / AMRC-C165): speH (Q9HIY0)
- Thermoplasma volcanium (strain ATCC 51530 / DSM 4299 / JCM 9571 / NBRC 15438 / GSS1): speH (Q97BP8)
- Thermosipho africanus (strain TCF52B): speH (B7ICX1)
- Thermosipho melanesiensis (strain DSM 12029 / CIP 104789 / BI429): speH (A6LKI7)
- Thermotoga maritima (strain ATCC 43589 / DSM 3109 / JCM 10099 / NBRC 100826 / MSB8): speH (Q9WZC3)
- Thermotoga petrophila (strain ATCC BAA-488 / DSM 13995 / JCM 10881 / RKU-1): speH (A5IJD2)
- Thermotoga sp. (strain RQ2): speH (B1L8F1)
- Trypanosoma brucei brucei: P50244
- Trypanosoma cruzi: O76240
- Vicia faba (Broad bean) (Faba vulgaris): SAMDC (Q9M4D8)
- Xanthomonas campestris pv. campestris (strain 8004): speD (Q4UZF5)
- Xanthomonas campestris pv. campestris (strain ATCC 33913 / DSM 3586 / NCPPB 528 / LMG 568 / P 25): speD (Q9X4I6)
- Xanthomonas campestris pv. campestris (strain B100): speD (B0RN02)
- Xanthomonas citri pv. citri (strain 306): speD (Q8PQ44)
- Xanthomonas euvesicatoria pv. vesicatoria (strain 85-10) (Xanthomonas campestris pv. vesicatoria): speD (Q3BYB2)
- Xanthomonas oryzae pv. oryzae (strain KACC10331 / KXO85): speD (Q5GV62)
- Xanthomonas oryzae pv. oryzae (strain MAFF 311018): speD (Q2NYE0)
- Xanthomonas oryzae pv. oryzae (strain PXO99A): speD (B2SL06)
- Xenopus laevis (African clawed frog): amd1 (P79888)
- Xylella fastidiosa (strain 9a5c): speD (Q9PD40)
- Xylella fastidiosa (strain M12): speD (B0U6Z8)
- Xylella fastidiosa (strain M23): speD (B2IAF0)
- Xylella fastidiosa (strain Temecula1 / ATCC 700964): speD (Q87DD1)
- Yersinia enterocolitica serotype O:8 / biotype 1B (strain NCTC 13174 / 8081): speD (A1JJM7)
- Yersinia pestis: speD (Q8ZBJ7)
- Yersinia pestis (strain Pestoides F): speD (A4TPU3)
- Yersinia pestis bv. Antiqua (strain Angola): speD (A9R1H5)
- Yersinia pestis bv. Antiqua (strain Antiqua): speD (Q1C3U6)
- Yersinia pestis bv. Antiqua (strain Nepal516): speD (Q1CLX2)
- Yersinia pseudotuberculosis serotype I (strain IP32953): speD (Q66EH4)
- Yersinia pseudotuberculosis serotype IB (strain PB1/+): speD (B2K4I1)
- Yersinia pseudotuberculosis serotype O:1b (strain IP 31758): speD (A7FM34)
- Yersinia pseudotuberculosis serotype O:3 (strain YPIII): speD (B1JK46)
- Zea mays (Maize): SAMDC (O24575)
